Reaction catalysed:
- (2E,6E)-farnesyl diphosphate = (+)-gamma-cadinene + diphosphate
Rhea reactions: (2E,6E)-farnesyl diphosphate = (+)-gamma-cadinene + diphosphate (RHEA:31827)
Cofactors recorded on its proteins: Mg(2+) (3), Mn(2+) (1)
Pathways recorded on its proteins:
- Secondary metabolite biosynthesis; terpenoid biosynthesis (3)

Swiss-Prot proteins (3 in 3 organisms):
- Cucumis melo (Muskmelon): B2KSJ5
- Lavandula angustifolia (Lavender): CADS (U3LW50)
- Ocimum basilicum (Sweet basil): CDS (Q5SBP5)

This is EC 4.2.3.92, (+)-gamma-cadinene synthase.
Class: Lyases (EC 4.-.-.-) > Carbon-oxygen lyases (EC 4.2.-.-) > Acting on phosphates (EC 4.2.3.-)
Comments:
- The cloned enzyme from the melon, Cucumis melo, gave mainly delta-and gamma-cadinene with traces of several other sesquiterpenoids cf. EC 4.2.3.62 and EC 4.2.3.13.
